S-(N,N-diethylaminoethyl) isobutyl methylphosphothiolate
organism not stated, Comparative Toxicogenomics Database, MeSH C451779

S-(N,N-diethylaminoethyl) isobutyl methylphosphothiolate results in decreased activity of protein:
- ACHE (PMID 20096273)

Interactions in context:
- asoxime chloride inhibits the reaction [S-(N,N-diethylaminoethyl) isobutyl methylphosphothiolate results in decreased activity of ACHE protein] (PMID 20096273)
- HLo 7 inhibits the reaction [S-(N,N-diethylaminoethyl) isobutyl methylphosphothiolate results in decreased activity of ACHE protein] (PMID 20096273)
